Regulon: TPP regulon
Species: Alteromonas macleodii 'Deep ecotype'
Database: RegPrecise 3
Regulator family: RF00059
Regulog: TPP - Alteromonadales
Regulator type: RNA regulatory element
Size: 10 genes in 2 operons
Method: comparative genomics reconstruction; positions are relative to the first gene's start codon

Regulated operons:
- omp_thi-ykoF-pnuT-PF01636. Element: ACGCTATACCAAGGG... at -160 (score 73.8). Genes: omp_thi (MADE_02805): predicted thiamin-specific outer membrane transporter, TonB-dependent; ykoF (MADE_02804): Thiamin/hydroxymethyl pyrimidine-binding YkoF, putative; pnuT (MADE_02803): Predicted thiamin transporter PnuT; PF01636 (MADE_02802): Putative thiamine kinase, PnuT-associated, THI-regulated.
- thiC-thiDE-thiF-thiS-thiG-thiH. Element: AAATTACTTGTCGGA... at -361 (score 77.2). Genes: thiC (MADE_00146): Thiamin biosynthesis protein ThiC; thiDE (MADE_00145): Phosphomethylpyrimidine kinase (EC 2.7.4.7) / Thiamin-phosphate pyrophosphorylase (EC 2.5.1.3); thiF (MADE_00144): Sulfur carrier protein adenylyltransferase ThiF; thiS (MADE_00143): Sulfur carrier protein ThiS; thiG (MADE_00142): Thiazole biosynthesis protein ThiG; thiH (MADE_00141): 2-iminoacetate synthase (EC 1.3.99.n2).
